Organism: Homo sapiens

Regulation collected from pathway and interaction resources:
CDK1 (Cyclin-dependent kinase 1) activates [this gene product] [PhosphoSite, SIGNOR; PMID 32404348]
CDK2 (Cyclin-dependent kinase 2) activates [this gene product] [PhosphoSite, SIGNOR; PMID 32404348]
CDK4 (Cyclin-dependent kinase 4) activates [this gene product] [PhosphoSite, SIGNOR; PMID 32404348]
RPS6KA1 (Ribosomal protein S6 kinase alpha-1) acts on [this gene product] [HPRD, PhosphoPoint; PMID 11260258]
Signalling regulators without a cited paper, each activates [this gene product]: HIPK4 [Wang]
CTNNB1 (Catenin beta-1) induces transcription of [this gene product] [TFactS; PMID 12782598]
hsa-miR-302a-3p targets the mRNA of [this gene product] [miRTarBase; PMID 22012620]
hsa-miR-378a-3p targets the mRNA of [this gene product] [miRTarBase; PMID 21242960]
Phosphorylation at Ser254 by CDK4 [PhosphoSite, SIGNOR; PMID 32404348]; CDK1 [PhosphoSite, SIGNOR; PMID 32404348]; CDK2 [PhosphoSite, SIGNOR; PMID 32404348]
Binding partners, no direction known: CNOT7 [HINT, HPRD, HuRI, IntAct, Lit-BM-17; PMID 10602502, 11429045, 33961781, 25416956, 32296183, 26186194]; PABPC1 [ELM, HINT, IntAct, LMPID; PMID 16554297, 17785442, 23340509, 35044719]

Intercellular roles and location: intracellular

Target: TOB2
Identifier: Q14106
Protein name: Protein Tob2